A KEGG ortholog group

[Pathways]
- ABC transporters (map02010)

[Functional classification]
- KEGG pathway modules > Structural complex > Environmental information processing > Saccharide and polyol transport system > M00201  alpha-Glucoside transport system
- Transporters > ABC Transporters, Prokaryotic Type > Saccharide and polyol transporters > alpha-Glucoside transporter [Table]

This ortholog is alpha-glucoside transport system permease protein.
KEGG ortholog K10234
Symbol: aglG, ggtD

[Genes in model organisms]
- Synechocystis sp. PCC 6803: slr0531

[Cross-references]
- COG:
- TC:

[References]
- Schneider E. ABC transporters catalyzing carbohydrate uptake. Res Microbiol 152:303-10 (2001)
- Willis LB and Walker GC. A novel Sinorhizobium meliloti operon encodes an alpha-glucosidase and a periplasmic-binding-protein-dependent transport system for alpha-glucosides. J Bacteriol 181:4176-84 (1999)
